MNXR157184: Exchange of TrpProGly

Reaction: Trp-Pro-Gly [side 1] = Trp-Pro-Gly [side 2]
Mass and charge balanced. Transport between compartments.
Compounds:
- Trp-Pro-Gly (MNXM744945; chebi:164820), C18H22N4O4, charge 0, SMILES N[C@@H](CC1=CNC2=C1C=CC=C2)C(=O)N1CCC[C@H]1C(=O)NCC(=O)O

The same reaction in each source database:
- BiGG EX_trpprogly_e (Exchange of TrpProGly): Tryptophanyl-Prolyl-Glycine [model boundary] = Tryptophanyl-Prolyl-Glycine [extracellular]
